One subsystem of iSSON_1240, a genome-scale metabolic model of Shigella sonnei Ss046: 1 reaction and 1 gene.

reaction | equation | compartment | EC | gene rule | PMID
Tryptophan transaminase | 2-Oxoglutarate + L-Tryptophan <=> L-Glutamate + Indolepyruvate C11H8NO3 | cytosol | 2.6.1.27 | tyrB | -

Subsystem: Tryptophan metabolism